MNXR114334: L-arginine:NAD+ oxidoreductase (deaminating)

Reaction: 5-guanidino-2-oxopentanoate (MNXM1037) + NADH (MNXM10) + H(+) (MNXM1) + NH4(+) (MNXM729302) = L-arginine (MNXM739527) + NAD(+) (MNXM8) + H2O (WATER)
Mass and charge balanced.
Compounds:
- 5-guanidino-2-oxopentanoate (MNXM1037; chebi:58489), C6H11N3O3, charge 0, SMILES NC(=[NH2+])NCCCC(=O)C(=O)[O-]
- NADH (MNXM10; chebi:57945), C21H27N7O14P2, charge -2, SMILES NC(=O)C1=CN([C@@H]2O[C@H](COP(=O)([O-])OP(=O)([O-])OC[C@H]3O[C@@H](N4C=NC5=C4N=CN=C5N)[C@H](O)[C@@H]3O)[C@@H](O)[C@H]2O)C=CC1
- H(+) (MNXM1; mnx:PROTON), H, charge 1, SMILES [H+]
- NH4(+) (MNXM729302; chebi:28938), H4N, charge 1, SMILES [H][N+]([H])([H])[H]
- L-arginine (MNXM739527; chebi:32682), C6H15N4O2, charge 1, SMILES NC(=[NH2+])NCCC[C@H]([NH3+])C(=O)[O-]
- NAD(+) (MNXM8; chebi:57540), C21H26N7O14P2, charge -1, SMILES NC(=O)C1=CC=C[N+]([C@@H]2O[C@H](COP(=O)([O-])OP(=O)([O-])OC[C@H]3O[C@@H](N4C=NC5=C4N=CN=C5N)[C@H](O)[C@@H]3O)[C@@H](O)[C@H]2O)=C1
- H2O (WATER; mnx:WATER), H2O, charge 0, SMILES [H]O[H]
EC numbers: 1.4.1.25 (L-arginine dehydrogenase)

The same reaction in each source database:
- KEGG R11031 (L-arginine:NAD+ oxidoreductase (deaminating)): 5-Guanidino-2-oxopentanoate + NADH + H+ + Ammonia <=> L-Arginine + NAD+ + H2O
- Rhea 47632: L-arginine + NAD(+) + H2O = 5-guanidino-2-oxopentanoate + NH4(+) + NADH + H(+)
